Schematic diagram of the Sonic Hedgehog signaling pathway
Targeting the Mechanisms of Resistance to Chemotherapy and Radiotherapy with the Cancer Stem Cell Hypothesis. Ryan Morrison, et al. J Oncol. 2011;2011:941876. PMC2958340, F5

Schematic diagram of the Sonic Hedgehog signaling pathway. The hedgehog signaling pathway is a potential modulator of cancer stem cell carcinogenesis with significant therapeutic implications. GDC-0449, XL-139, and IPI-926 are drugs under development targeting this signaling pathway.

Possible Homo sapiens genes, matched automatically to the figure's text: SMO, PTCH1, SHH, GLI1
